Organism: Homo sapiens
Assembly: Heteroheptamer

Components:
1. tRNA precursor (CHEBI:10668), 1 copy
2. magnesium(2+) (CHEBI:18420), 2 copies
3. PRORP (Mitochondrial ribonuclease P catalytic subunit, UniProt O15091), 1 copy
4. TRMT10C (tRNA methyltransferase 10 homolog C, UniProt Q7L0Y3), 2 copies
5. HSD17B10 (3-hydroxyacyl-CoA dehydrogenase type-2, UniProt Q99714), 4 copies

EC: 3.1.26.5
Reactome: R-HSA-6785726
PDB structures: 7ONU, 8CBO, 8cbk
EMDB maps: EMD-13002, EMD-16547, EMD-16543
Evidence: physical interaction evidence used in manual assertion (ECO:0000353); intact:EBI-21299485
References: PMID 34489609, PMID 38824131, PMID 29880640, PMID 23042678

Complex: Mitochondrial ribonuclease P complex
Complex Portal accession: CPX-6155
Also called: MRPP1-MRPP2-MRRP3 complex; mtRNase P complex

Catalytically active H1 RNA responsible for cleaving the 5′ leader sequence from long pre-mitochondrial (mt)tRNAs polycistronic transcripts by phosphodiester bond hydrolysis to generate tRNAs with mature 5′-ends The complex only forms in the presence of the pre-(mt)tRNA substrate. May methylate (mt)tRNA independently of the related mitochondrial tRNA:m(1)R9 methyltransferase complex (CPX-6161).

Properties: HSD17B10 forms a rectangular, symmetric tetramer, The C-terminal methyltransferase domain of TRMT10C binds on top of the HSD17B10 tetramer, with its active site facing sideways, with each monomer potentially binding to the HSD17B10 tetramer at a 180 degree angle. The sub-complex forms a shape-complementary platform for the canonical L-shape of tRNA, with the pre-tRNA additionally forming multiple interactions with the methyltransferase and N-terminaldomain of TRMT10C, which encase the anticodon arm. PRORP forms an arch-like structure on top of the TRMT10C-HSD17B10-pre-tRNA complex, interacting with both the pre-tRNA and TRMT10C

Gene Ontology: ribonuclease P activity (GO:0004526); mitochondrial ribonuclease P complex (GO:0030678); mitochondrial tRNA 5'-end processing (GO:0097745); tRNA methyltransferase activity (GO:0008175); tRNA binding (GO:0000049); mitochondrion (GO:0005739)